One subsystem of OptFlux repository model iCyc792, a genome-scale metabolic model of an organism that the file does not name: 1 reaction and 1 gene.
The model file names no subsystems; reactions are grouped by the subsystem or pathway that their identifiers have in BiGG, VMH, KEGG or MetaCyc, so a group may be only a fragment of its pathway.

reaction | equation | compartment | EC | gene rule | PMID
rxn03796 | CoA + Benzoyl acetyl-CoA ⇌ Acetyl-CoA + Benzoyl-CoA | cytosol | 2.3.1.16 | PCC7424_0494 | -

Subsystem: Ethylbenzene degradation